Reaction: 13-hydroperoxy-H4-neuroprostane + 4 17-peroxy-docosahexaenoate + 2 H2O = 5 (4Z,7Z,10Z,13Z,16Z,19Z)-docosahexaenoate + 7 O2
Not balanced or not checked.

The same reaction in each source database:
- BiGG: 2 H2O H2O + 4 17-peroxy-docosahexaenoate + 13-hydroperoxy-H4-neuroprostane = 7 O2 O2 + 5 Cervonic acid, C22:6 n-3

Names: RE2861

Source identifiers: BiGG RE2861C
MetaNetX MNXR103737
